PTGFR: pathway-derived functional interactions
Reactome functional interaction network. Organism: Homo sapiens.

- PTGFR is acted on by [catalysis, shared input] CYSLTR1, CYSLTR2.
- PTGFR is acted on by [expression control] STAT1.
- PTGFR is functionally linked, without direction, to [same complex, shared input] GNA11, GNA14, GNA15, GNAQ, GNB1, GNG2.